Regulon: GlcR regulon
Species: Bacillus licheniformis DSM 13
Database: RegPrecise 3
Regulator family: DeoR
Regulator locus tag: BLi03861
Regulog: GlcR - Bacillales
Regulator type: Transcription factor
Size: 2 genes in 1 operons
Method: comparative genomics reconstruction; positions are relative to the first gene's start codon

Regulated operons:
Operon glcR-ywpJ
  Sites: GCTTATC-(3)-ACTTATA at -97 (score 7.3); GCTTATA-(3)-ACTTATA at -55 (score 8.1)
  glcR (BLi03861): Transcriptional regulator, DeoR family
  ywpJ (BLi03860): Hydrolase (HAD superfamily)
